(2-Amino-1-hydroxyethyl)phosphonate <=> Lipophosphonoglycan
KEGG reaction R04924

## Equation
(2-Amino-1-hydroxyethyl)phosphonate <=> Lipophosphonoglycan

## Compounds
  Lipophosphonoglycan (C05677)
  (2-Amino-1-hydroxyethyl)phosphonate (C05678, C2H8NO4P)

## Pathways
  Phosphonate and phosphinate metabolism (map00440)

## Comment
  unclear reaction
